ADP-L-glycero-beta-D-manno-heptose biosynthesis in Albidiferax ferrireducens (strain ATCC BAA-621 / DSM 15236 / T118) (Rhodoferax ferrireducens)

Class: Nucleotide-sugar biosynthesis

Sub-pathway: ADP-L-glycero-beta-D-manno-heptose from D-glycero-beta-D-manno-heptose 7-phosphate
Step 4 of 4: ADP-L-glycero-D-manno-heptose-6-epimerase, gene hldD (Rfer_1561), UniProt Q21Y60, EC 5.1.3.20
  ADP-D-glycero-beta-D-manno-heptose = ADP-L-glycero-beta-D-manno-heptose [RHEA:17577]
  Cofactors: NADP(+)
  Function: Catalyzes the interconversion between ADP-D-glycero-beta-D-manno-heptose and ADP-L-glycero-beta-D-manno-heptose via an epimerization at carbon 6 of the heptose.
  Evidence for the pathway: by sequence model
